Dual specificity tyrosine-phosphorylation-regulated kinase 2 (gene DYRK2, UniProt Q92630, HMDBP01320, locus 12q15)

Organism: Homo sapiens
EC: 2.7.12.1
Location: Nucleus; Cytoplasm
General function: Involved in protein kinase activity
Specific function: Role in the regulation of cellular growth and/or development. Regulates TP53 by phosphorylation on Ser-46 to induce apoptosis in response to DNA damage, functioning downstream of ATM. Inactivates GYS1 by phosphorylation at Ser-641, and potentially also a second phosphorylation site, thus regulating glycogen synthesis. Phosphorylates EIF2B5 at Ser-544, enabling its subsequent phosphorylation and inhibition by GSK3, and may play a more general role in the priming of GSK3 substrates
Domains: Pkinase (PF00069)

Associated metabolites
Magnesium; Manganese; Adenosine triphosphate; ADP

Gene Ontology
Function: adenyl ribonucleotide binding; protein serine/threonine kinase activity; protein kinase activity; atp binding; binding; adenyl nucleotide binding; purine nucleoside binding; nucleoside binding; kinase activity; transferase activity, transferring phosphorus-containing groups; transferase activity; catalytic activity
Process: cellular metabolic process; phosphorus metabolic process; phosphate metabolic process; phosphorylation; metabolic process; protein amino acid phosphorylation

References
PMID 14702039, PMID 15489334, PMID 18669648, PMID 18083107, PMID 17344846, PMID 14593110, PMID 9748265, PMID 11311121, PMID 17349958